EC 6.1.1.6: lysine-tRNA ligase (BRENDA) (part 5 of 6)
Reaction: ATP + L-lysine + tRNALys = AMP + diphosphate + L-lysyl-tRNALys

Oka, M.; Takegawa, K.; Kimura, Y. Enzymatic characterization of a class II lysyl-tRNA synthetase, LysS, from Myxococcus xanthus (2015), Arch. Biochem. Biophys., 579, 33-39 .
Organisms: Myxococcus xanthus, Myxococcus xanthus DK 1622
Protein: lysS (Q1D380) [Myxococcus xanthus, Myxococcus xanthus DK 1622]
Natural substrates and products: ATP + L-lysine + tRNALys -> AMP + diphosphate + L-lysyl-tRNALys [Myxococcus xanthus, Myxococcus xanthus DK 1622]
Substrates and products: lysyl-tRNA synthetases efficiently produce diadenosine tetraphosphate (Ap4A) from lysyl-AMP with ATP in the absence of tRNA. When incubated with ATP, Mn2+, lysine, and inorganic diphosphatase, LysS first produces Ap4A and ADP, then converts Ap4A to diadenosine triphosphate (Ap3A), and finally converts Ap3A to ADP, the end product of the reaction. Recombinant LysS retains Ap4A synthase activity without lysine addition. When incubated with Ap4A (minus pyrophosphatase), LysS converts Ap4A mainly ATP and AMP, or ADP in the presence or absence of lysine, respectively. LysS converts Ap4A to yield ATP and AMP when Mn2+ and lysine are present, formation of ATP is higher than that of AMP. LysS hydrolyzes Ap4A symmetrically yielding ADP [Myxococcus xanthus, Myxococcus xanthus DK 1622]
Cofactors: ATP [Myxococcus xanthus]
Metals and ions: Mg2+ (required) [Myxococcus xanthus]; Mn2+ (the enzyme requires Mn2+ for the synthesis of diadenosine tetraphosphate (Ap4A)) [Myxococcus xanthus]; Zn2+ is not required for diadenosine tetraphosphate (Ap4A) synthesis by LysS [Myxococcus xanthus]
Inhibitors (-): ADP (the addition of ADP inhibits the diadenosine tetraphosphate synthesis by Ap4A synthase activity of LysS. Ap4A production decreases by 22% and 52% at 1 mM and 5 mM ADP, respectively. In the presence of ADP, Ap3A is not synthesized by LysS during 30 min of incubation. ADP may act as a competitive inhibitor of LysS in the first step reaction, i.e. lysyl-AMP formation from lysine and ATP) [Myxococcus xanthus]; Zn2+ (inhibits enzyme activity in the presence of Mn2+) [Myxococcus xanthus]
Function: evolution (the lysyl-tRNA synthetase of Mycobacterium smegmatis belongs to the class II amino acid tRNA synthetases) [Myxococcus xanthus]; physiological function (activity of most class II aminoacyl-tRNA synthetases absolutely requires the presence of added cognate amino acids) [Myxococcus xanthus]
Subunits: monomer (1 x 58000, about, recombinant His-tagged enzyme, sequence calculation, 1 * 60000, recombinant His-tagged enzyme, SDS-PAGE) [Myxococcus xanthus]
Molecular weight: 68000 Da (recombinant His-tagged enzyme, gel filtration) [Myxococcus xanthus]
pH optimum: 8-9 [Myxococcus xanthus]
pH range: 7-9 (optimal activity at pH 8.0-9.0, 80% of maximal activity at pH 7.0) [Myxococcus xanthus]
Temperature optimum: 50 °C [Myxococcus xanthus]
Temperature range: 30-60 °C (the relative activity of LysS at 30-60°C is 49%, 77%, or 45%, respectively, compared to the activity at the optimal temperature of 50°C) [Myxococcus xanthus]
Cloning: gene lysS, recombinant expression of His-tagged enzyme in Escherichia coli [Myxococcus xanthus]
Purification: recombinant His-tagged enzyme from Escherichia coli by nickel affinity chromatography, dialysis, EDTA treatment, and again dialysis [Myxococcus xanthus]
Names used: Ap4A synthase [Myxococcus xanthus]; class II lysyl-tRNA synthetase [Myxococcus xanthus]; lysS [Myxococcus xanthus]; MXAN_4731 [Myxococcus xanthus]

Oka, M.; Takegawa, K.; Kimura, Y. Lysyl-tRNA synthetase from Myxococcus xanthus catalyzes the formation of diadenosine penta- and hexaphosphates from adenosine tetraphosphate (2016), Arch. Biochem. Biophys., 604, 152-158 .
Organisms: Myxococcus xanthus, Myxococcus xanthus DK 1622
Protein: lysS (Q1D380) [Myxococcus xanthus, Myxococcus xanthus DK 1622]
Natural substrates and products: lysyl-tRNA synthetase from Myxococcus xanthus catalyzes the formation of diadenosine penta- and hexaphosphates from adenosine tetraphosphate [Myxococcus xanthus, Myxococcus xanthus DK 1622]
Substrates and products: enzyme LysS produces diadenosine tetraphosphate (Ap4A) from ATP in the presence of Mn2+, it also generates Ap4 from ATP and triphosphate. When ATP and Ap4 are incubated with LysS and diphosphatase, first Ap4A, Ap5A, and ADP, and then Ap5, Ap6A, and Ap3A are generated. In the first reaction step, LysS can form lysyl-AMP and lysyl-ADP intermediates from Ap4 and release triphosphate and diphosphate, respectively, whereas in the second step, it can produce Ap5 from lysyl-ADP with triphosphate, and Ap6A from lysyl-ADP with Ap4. In addition, in the presence of Ap4 and diphosphatase, but absence of ATP, LysS also generates diadenosine oligophosphates (ApnAs: n = 3-6). The formation of diadenosine tetraphosphate (Ap4A) by LysS is inhibited by tRNA(Lys) in the presence of 1 mM ATP [Myxococcus xanthus, Myxococcus xanthus DK 1622]
Inhibitors (-): the formation of diadenosine tetraphosphate (Ap4A) by LysS is inhibited by tRNA(Lys) in the presence of 1 mM ATP [Myxococcus xanthus]
Names used: lysS [Myxococcus xanthus]; Lysyl-tRNA synthetase [Myxococcus xanthus]

Baleva, M.V.; Meyer, M.; Entelis, N.; Tarassov, I.; Kamenski, P.; Masquida, B. Factors beyond enolase 2 and mitochondrial lysyl-tRNA synthetase precursor are required for tRNA import into yeast mitochondria (2017), Biochemistry (Moscow), 82, 1324-1335 .
Organisms: Saccharomyces cerevisiae, Saccharomyces cerevisiae YPH499
Protein: MSK1 (P32048) [Saccharomyces cerevisiae, Saccharomyces cerevisiae YPH499]
Natural substrates and products: ATP + L-lysine + tRNALys -> AMP + diphosphate + L-lysyl-tRNALys [Saccharomyces cerevisiae, Saccharomyces cerevisiae YPH499]
Cofactors: ATP [Saccharomyces cerevisiae]
Metals and ions: Mg2+ (required) [Saccharomyces cerevisiae]
Function: physiological function (in yeast, the import of tRNALys with CUU anticodon (tRK1) relies on a complex mechanism where interaction with enolase 2 (Eno2p) dictates a deep conformational change of the tRNA. This event is believed to mask the tRNA from the cytosolic translational machinery to redirect it towards the mitochondria. Once near the mitochondrial outer membrane, the precursor of the mitochondrial lysyl-tRNA synthetase (preMsk1p) takes over enolase to carry the tRNA within the mitochondrial matrix, where it is supposed to participate in translation following correct refolding. Mechanism of mitochondrial import of the yeast lysine isoacceptor tRNA with a CUU anticodon (tRK1). tRK1 in the canonical Lform undertakes refolding (Fform) through interaction mainly with enolase 2 (Eno2p), overview. While about 95% of the tRK1 cellular pool is used in cytosolic translation, this complex shuttles the remaining about 5% to the mitochondrial surface, where it interacts with preMsk1p, which proceeds to import properly. The mitochondrial targeting sequence (MTS) is displayed as an additional appendage bound to the N-terminal end of the protein representation) [Saccharomyces cerevisiae]
Localisation: mitochondrion [Saccharomyces cerevisiae]
Names used: FOSTERSO_4045 [Saccharomyces cerevisiae]; Lysyl-tRNA synthetase [Saccharomyces cerevisiae]; mitochondrial lysyl-tRNA synthetase [Saccharomyces cerevisiae]; Msk1p [Saccharomyces cerevisiae]; preMsk1p [Saccharomyces cerevisiae]

Wang, S.; Prätorius-Ibba, M.; Ataide, S.; Roy, H.; Ibba, M. Discrimination of cognate and noncognate substrates at the active site of class I lysyl-tRNA synthetase (2006), Biochemistry, 45, 3646-3652 .
Organisms: Pyrococcus horikoshii
Names used: LysRS

Young, H.J.; Lee, J.W.; Kim, S. Function of membranous lysyl-tRNA synthetase and its implication for tumorigenesis (2016), Biochim. Biophys. Acta, 1864, 1707-1713 .
Organisms: Homo sapiens
Natural substrates and products: ATP + L-lysine + tRNALys -> AMP + diphosphate + L-lysyl-tRNALys
Substrates and products: enzyme KRS accomplishes catalysis in two steps. The first reaction involves the activation of lysine, where KRS selectively binds lysine by using one molecule of ATP. The second reaction involves the transfer of the activated lysine (lysine-AMP) to the acceptor end of tRNALys
Cofactors: ATP
Metals and ions: Mg2+ (required)
Inhibitors (-): 2-(2-([4-(methyl)-benzoyl]imino)benzothiazol-3-yl)butanoic acid (i.e. BC-K01); 2-(5,6-difluoro-2-([3-(trifluoromethyl)benzoyl]imino)benzo[d]thiazol-3(2H)-yl)butanoic acid (i.e. BC-K-YH16899, shows three to sixfold better inhibition of KRS as BC-K01 in most of the assays and better volume of distribution in vivo); YH16899 (KRS is the main target of YH16899. YH16899 inhibits enzyme KRS and KRS-mediated metastasis, it also reduces pulmonary nodule formation by approximately 70% without any effects on bodyweight. While YH16899 does not affect cancer cell viability, it inhibits the H226 cell migration with an IC50 of 0.0085 mM)
Function: malfunction (cytosolic KRS is released from MSC and translocates to the cell membrane, where it binds to p67LR. BC-K01 and YH16899 to KRS abolishes the KRS-LR interaction); metabolism (the pro-metastatic functions of enzyme KRS and their pathophysiological implications, overview. KRS is released from the multi-tRNA synthetase complex (MSC) and translocates to the cell membrane, where it binds to p67LR, resulting in cell migration and metastasis. Since KRS plays a key role in the structural stability of the MSC. dissociation of KRS from the MSC may affect the cellular levels of other synthetase components within the MSC. KRS/p67LR/integrin alpha6beta1 complex formation correlates with transduction of intracellular signaling for ERK1/2 activation and paxillin expression/activation); KRS is normally located in the cytosol as a component of the multi-tRNA synthetase complex (MSC) that consists of nine different ARSs and three auxiliary factors named AIMP1, 2 and 3; physiological function (aminoacyl-tRNA synthetases (ARSs) are essential enzymes that conjugate specific amino acids to their cognate tRNAs for protein synthesis. Among human ARSs, cytosolic lysyl-tRNA synthetase (KRS) is often highly expressed in cancer cells and tissues, and facilitates cancer cell migration and invasion through the interaction with the 67 kDa laminin receptor on the plasma membrane. Human KRS interacts with the laminin receptor (LR/RPSA) and enhances cell migration upon laminin stimulation. KRS positively regulates the membrane stability of p67LR, leading to efficient signaling for cell migration during cancer metastasis. Model for the pro-metastatic function of KRS via 67LR and integrin in the plasma membrane. Laminin binds to the integrin resulting in the activation of PI3K and p38 MAPK. Then, p38MAPK phosphorylates the KRS that is bound to the N-terminus of AIMP2 in the MSC. The phosphorylated KRS is released from MSC and translocates to the plasma membrane, where it forms the KRS/p67LR/integrin complex. KRS binding to the p67LR prevents Nedd4-mediated ubiquitination resulting in stabilization of p67LR. The KRS/p67LR/integrin complex also transduces intracellular signaling favorable for cell migration, through ERKs/c-Jun./paxillin expression and paxillin activation, leading to cancer cell dissemination and migration. KRS-mediated regulation of epithelial-mesenchymal transition, overview)
Localisation: cytosol (KRS is normally located in the cytosol as a component of the multitRNA synthetase complex (MSC) that consists of nine different ARSs and three auxiliary factors named AIMP1, 2 and 3); extracellular (the enzyme is secreted); membrane (KRS is released fromMSC and translocates to the cell membrane, where it binds to p67LR); plasma membrane (KRS binds p67LR at the plasma membranes)
Source tissue: colon cancer cell; colonic cancer cell (among human ARSs, cytosolic lysyl-tRNA synthetase (KRS) is often highly expressed in cancer cells and tissues, and facilitates cancer cell migration and invasion through the interaction with the 67 kDa laminin receptor on the plasma membrane. KRS is often highly expressed in cancer cells); epithelial cell; HCT-116 cell; mesenchyme
Post-translational modification: phosphoprotein (phosphorylated KRS is released from multitRNA synthetase complex (MSC) and transölocates to the plasma membrane)
Subunits: KRS is normally located in the cytosol as a component of the multitRNA synthetase complex (MSC) that consists of nine different ARSs and three auxiliary factors named AIMP1, 2 and 3. A homodimer of KRS is linked to the N-terminal peptide of AIMP2, and the MSC contains two units of the KRS homodimer-AIMP2 monomer complex. This suggests that KRS exists in the MSC as a tetramer that is present at a relatively higher stoichiometry, compared to other components that are bound to the MSC as monomers or dimers
Application: medicine (KRS is released from the multi-tRNA synthetase complex (MSC) and translocates to the plasma membrane, where it binds to p67LR, resulting in cell migration and metastasis. Modulation of KRS-67LR interaction by an inhibitor BC-KYH16899 may offer a strategy with which to control metastasis)
Names used: KRS; Lysyl-tRNA synthetase

Wright, M.; Azhar, M.A.; Kamal, A.; Miller, A.D. Syntheses of stable, synthetic diadenosine polyphosphate analogues using recombinant histidine-tagged lysyl tRNA synthetase (LysU) (2014), Bioorg. Med. Chem. Lett., 24, 2346-2352 .
Organisms: Escherichia coli
Protein: lysU (P0A8N5)
Natural substrates and products: ATP + L-lysine + tRNALys -> AMP + diphosphate + L-lysyl-tRNALys
Substrates and products: LysU-based preparation of potentially important ApnA analogues, overview. Dimeric LysU has dual diadenosine 5',5'''-P1,P4-tetraphosphate (Ap4A) and diadenosine-5',5'''-P1,P3-triphosphate (Ap3A) synthase activities. Syntheses of both take place through the formation of a lysyl-adenylate 1 intermediate from ATP and L-lysine. Thereafter, the terminal phosphate of a second nucleotide substrate combines with the enzyme-bound lysyl-adenylate, thereby liberating free L-lysine and generating either Ap4A or Ap3A depending upon the identity of the second nucleotide substrate. The first step involving lysyladenylate intermediate formation is highly specific but reversible. Therefore inorganic diphosphatase-mediated controlled hydrolysis of diphosphate is required in order to prevent the back-reaction taking place, and thereby essentially rendering this first step committed. Fortunately, the second product formation step is highly promiscuous and a wide variety of nucleotide di-, tri-, and tetraphosphates are acceptable as second nucleotide substrates. This promiscuity also extends to inorganic phosphate and to tripolyphosphate. Surface mechanism of LysU catalyzed Ap4A and Ap3A synthase activities, reaction scheme and mechanism, overview. Bulkier putative diphosphate analogue substrates preclude molecular recognition and binding by LysU, hence preventing their use as bona fide LysU substrates able to couple to the ATP derived lysyl adenylate 1 intermediate with LysU assistance. Synthesis of analogues beta,gamma-methylene-P1,P4-bis(5'-adenosyl) tetraphosphate, beta,gamma-imido-P1,P4-bis(5'-adenosyl) tetraphosphate, (open-ring-ribosyl)2-beta,gamma-methylene-P1,P4-bis(5'-adenosyl) tetraphosphate, (open-ring-ribosyl)2-beta,gamma-imido-P1,P4-bis(5'-adenosyl) tetraphosphate, (open-ring-ribosyl)-beta,gamma-methylene-P1,P4-bis(5'-adenosyl) tetraphosphate, (open-ring-ribosyl)-beta,gamma-imido-P1,P4-bis(5'-adenosyl) tetraphosphate, alpha,beta-methylene 5'-P1,P3-bis(5'-adenosyl) triphosphate, alpha,beta-methylene-guanosine 5'-P1-triphospho-P3-5''-adenosine, beta,gamma-methylene-P1,P5-bis(5'-adenosyl) pentaphosphate, beta,gamma-imido-adenosine 5'-P1-pentaphospho-P5-5''-uridine, beta,gamma-methylene-adenosine 5'-P1-tretraphospho-P4-5''-guanosine, beta,gamma-imido-adenosine 5'-P1-tretraphospho-P4-5''-guanosine, and beta,gamma-delta,epsilon-dimethylene-P1,P6-bis(5'-adenosyl) hexaphosphate
Cofactors: ATP
Metals and ions: Mg2+ (required); Zn2+ (required for diadenosine tetraphosphate (Ap4A) formation)
Function: LysU is useful as a tool for highly controlled phosphate-phosphate bond formation between nucleotides, avoiding the need for complex protecting group chemistries. Resulting high yielding tandem LysU-based biosynthetic-synthetic/synthetic-biosynthetic strategies emerge for the preparation of varieties of ApnA analogues directly from inexpensive natural nucleotides and nucleosides. Analogues so formed make a useful small library with which to probe ApnA activities in vitro and in vivo leading to the discovery of potentially potent biopharmaceuticals active against chronic pain and other chronic, high-burden disease states
pH optimum: 8 (assay at)
Temperature optimum: 37 °C (assay at)
Application: drug development (LysU is also useful as a tool for highly controlled phosphate-phosphate bond formation between nucleotides, avoiding the need for complex protecting group chemistries. Resulting high yielding tandem LysU-based biosynthetic-synthetic/synthetic-biosynthetic strategies emerge for the preparation of varieties of ApnA analogues directly from inexpensive natural nucleotides and nucleosides. Analogues so formed make a useful small library with which to probe ApnA activities in vitro and in vivo leading to the discovery of potentially potent biopharmaceuticals active against chronic pain and other chronic, high-burden disease states); synthesis (recombinant Escherichia coli lysyl-tRNA synthase (LysU) has been previously utilised in the production of stabile, synthetic diadenosine polyphosphate (ApnA) analogues. LysU is also useful as a tool for highly controlled phosphate-phosphate bond formation between nucleotides, avoiding the need for complex protecting group chemistries. Resulting high yielding tandem LysU-based biosynthetic-synthetic/synthetic-biosynthetic strategies emerge for the preparation of varieties of ApnA analogues directly from inexpensive natural nucleotides and nucleosides. Analogues so formed make a useful small library with which to probe ApnA activities in vitro and in vivo leading to the discovery of potentially potent biopharmaceuticals active against chronic pain and other chronic, high-burden disease states)
Names used: LysU; lysyl tRNA synthetase

Cho, H.Y.; Ul Mushtaq, A.; Lee, J.Y.; Kim, D.G.; Seok, M.S.; Jang, M.; Han, B.W.; Kim, S.; Jeon, Y.H. Characterization of the interaction between lysyl-tRNA synthetase and laminin receptor by NMR (2014), FEBS Lett., 588, 2851-2858 .
Organisms: Homo sapiens
Protein: KARS1 (Q15046)
Natural substrates and products: ATP + L-lysine + tRNALys -> AMP + diphosphate + L-lysyl-tRNALys
Substrates and products: selective binding of the C-terminal region of 37 kDa laminin receptor precursor 37LRP to the KRS anticodon-binding domain, surface plasmon resonance
Cofactors: ATP
Metals and ions: Mg2+ (required)
Inhibitors (-): BC-K-01 (the inhibitor interferes with the binding between enzyme KRS and laminin receptor 37LRP domain); BC-K-YH16899 (the inhibitor interferes with the binding between enzyme KRS and laminin receptor 37LRP domain)
Function: physiological function (lysyl-tRNA synthetase (KRS) is a multi-functional enzyme, which, in addition to its primary function of aminoacylation of lysine onto the cognate tRNA, has various noncanonical functions. Enzyme KRS interacts with the laminin receptor (LR/RPSA) and enhances laminin-induced cell migration in cancer metastasis. The anticodon-binding domain of KRS binds directly to the C-terminal region of 37 kDa laminin receptor precursor 37LRP, and inhibitors BC-K-01 and BC-K-YH16899 interfere with KRS37LRP binding. In addition, the anticodon-binding domain of KRS binds to laminin. Furthermore, KRS is a major source of diadenosine tetraphosphate (Ap4A) in immunologically activated mast cells, and via translocation into the nucleus, KRS controls the expression of microphthalmia-associated transcription factor (MITF)-inducible genes in allergic responses)
Localisation: cytosol; mitochondrion; nucleus
Subunits: structure analysis of the flexible N-terminal extension and anticodon-binding domain, NMR analysis, overview
Names used: KRS; Lysyl-tRNA synthetase

Bonnefond, L.; Castro de Moura, M.; Ribas de Pouplana, L.; Nureki, O. Crystal structures of Entamoeba histolytica lysyl-tRNA synthetase reveal conformational changes upon lysine binding and a specific helix bundle domain (2014), FEBS Lett., 588, 4478-4486 .
Organisms: Entamoeba histolytica
Protein: C4M7X2
Natural substrates and products: ATP + L-lysine + tRNALys -> AMP + diphosphate + L-lysyl-tRNALys
Substrates and products: ATP + L-lysine + tRNALys -> AMP + diphosphate + L-lysyl-tRNALys (conformational changes in KRS structures upon lysine binding, structural basis of lysyl-adenylate formation, overview); binding strutcure analysis of enzyme KRS with ATP, AMP, Lys, and analogue AMPPNP
Cofactors: ATP (binding structure analysis)
Metals and ions: Mg2+ (required)
Function: evolution (the enzyme belongs to the class II aminoacyl-tRNA synthetases); the residues involved in lysine activation are highly conserved and the active site closes around the lysyl-adenylate. A small helix bundle may contribute to tRNA binding through interaction with the tRNA hinge, modeling, overview; physiological function (class II lysyl-tRNA synthetases (KRS) attach lysine to the cognate tRNA in a two-step mechanism)
Subunits: homodimer (the enzyme consists of a N-terminal anticodon-binding domain (residues 1-137), a catalytic domain (residues 150-554), a linker (residues 563-580) and the C-terminal EELP (residues 603-769). The asymmetric unit contains one EhKRS monomer, and the active dimer is formed with the symmetric monomer in the 2fold axis)
Crystal structure: purified enzyme free or in complex with ATP, Lys-AMP, or AMPPNP, hanging drop vapor diffusion method, mixing of 0.001 ml of protein solution with 0.001 ml of reservoir solution, the latter contains: for the free enzyme KRS 100 mM HEPES pH 7.5, 10% PEG 6000, and 5% 2-methyl-2,4-pentanediol, for the KRS-Lys-AMP crystals 50 mM HEPES, pH 8.0, 50 mM NaCl, 1 mM spermine, and 8% PEG 4000, for the KRS-ATP crystals 50 mM HEPES pH 8.0, 50 mM NaCl, 7.5% PEG 4000,and 1.2 mM spermine, and for the KRS-AMPPNP crystals 50 mM HEPES pH 8.0, 50 mM NaCl, 7.5% PEG 4000, and 1.2 mM spermine, 3 days, 20°C, X-ray diffraction structure determination and analysis at 2.80-3.05 A resolution, molecular replacement using HsKRS structure, PDB ID 3BJU, as the search model, modeling
Cloning: gene lysS, sequence comparisons, recombinant expression of N-terminally His6-tagged enzyme in Escherichia coli strain C41(DE3)
Purification: recombinant His-tagged enzyme from Escherichia coli strain C41(DE3) by nickel affinity and heparin affinity chromatography, followed by gel filtration and ultrafiltration
Names used: class II lysyl-tRNA synthetase; KRS; Lysyl-tRNA synthetase

Remion, A.; Khoder-Agha, F.; Cornu, D.; Argentini, M.; Redeker, V.; Mirande, M. Identification of protein interfaces within the multi-aminoacyl-tRNA synthetase complex the case of lysyl-tRNA synthetase and the scaffold protein p38 (2016), FEBS open bio, 6, 696-706 .
Organisms: Homo sapiens
Protein: KARS1 (Q15046)
Function: human cytoplasmic lysyl-tRNA synthetase (LysRS) is associated within a multi-aminoacyl-tRNA synthetase complex (MSC). Within this complex, the p38 component is the scaffold protein that binds the catalytic domain of LysRS via its N-terminal region, LysRS-p38 interaction analysis, Lys356 and His364 of LysRS interact with the peptide from Pro8 to Arg26 in native p38, overview; physiological function (in addition to its translational function when associated to the a multi-aminoacyl-tRNA synthetase complex (MSC), LysRS is also recruited in nontranslational roles after dissociation from the MSC. The balance between its MSC-associated and MSC-dissociated states is essential to regulate the functions of LysRS in cellular homeostasis)
Localisation: cytoplasm
Variants: incorporation of the non-natural, photo-cross-linkable amino acid p-benzoyl-L-phenylalanine (Bpa) at 27 discrete positions within the catalytic domain of LysRS. Among the 27 distinct LysRS mutants, only those with Bpa inserted in place of Lys356 or His364 are cross-linked with p38, the scaffold protein of the -aminoacyl-tRNA synthetase complex (MSC)
Subunits: identification of protein interfaces within the multi-aminoacyl-tRNA synthetase complex including lysyl-tRNA synthetase and the scaffold protein p38, overview
Cloning: recombinant expression of enzyme LysRS in Escherichia coli strain BL21(DE3) that also contains pEVOL-p-benzoyl-L-phenylalanine (Bpa) expressing the orthogonal suppression system, namely Methanococcus jannaschii tRNATyr,CUA, an amber suppressor tRNA derived from Methanococcus jannaschii tRNATyr, and Methanococcus jannaschii TyrRSBpa a mutant of Methanococcus jannaschii tyrosyl-tRNA synthetase that specifically aminoacylates Methanococcus jannaschii tRNATyr,CUA with Bpa
Names used: cytoplasmic lysyl-tRNA synthetase; KARS; LysRS; Lysyl-tRNA synthetase

Zhu, X.G.; Chu, Z.J.; Ying, S.H.; Feng, M.G. Lysyl-tRNA synthetase (Krs) acts a virulence factor of Beauveria bassiana by its vital role in conidial germination and dimorphic transition (2017), Fungal Biol., 121, 956-965 .
Organisms: Beauveria bassiana, Beauveria bassiana ARSEF 2860
Protein: BBA_03037 (J5K1T7) [Beauveria bassiana, Beauveria bassiana ARSEF 2860]
Function: malfunction (effects of krs deletion on radial growth, conidiation capacity, and conidial quality. No significant growth defect occurred in the mutant grown on the carbon sources of sucrose and trehalose and the nitrogen sources of ten other amino acids tested. The DELTAkrs mutant exhibits a significant decrease of conidial yield by 47% on day 5 and 15-21% on days 6-8, delayed conidiation is evidenced with transcriptional repression (62-80%) of the conidiation-required genes fluG, brlA, abaA, and wetA compared to control. the hyphal bodies of Dkrs are not present in the insect haemolymph until day 7, indicating a retard of its dimorphic transition in vivo in comparison to the control strains that form abundant hyphal bodies on day 4 after the infection passing or bypassing the insect cuticle) [Beauveria bassiana]; transcriptional profiling of key genes required for asexual development [Beauveria bassiana]; physiological function (essential role of enzyme Krs in virulence and dimorphic transition. Krs plays an important role in sustaining conidial viability, thermotolerance, and UV-B resistance crucial for the biological control potential of Beauveria bassiana. Vital role of cytosolic Krs in some cellular processes linked to the biological control potential of Beauveria bassiana against insect pests, mechanism, overview. Linkage of Krs with the developmental pathway of Beauveria bassiana) [Beauveria bassiana]
Expression: up-regulated (the Krs gene BBA_03037 is upregulated in the host infection of Beauveria bassiana) [Beauveria bassiana]
Localisation: cytosol [Beauveria bassiana]
Source tissue: conidium [Beauveria bassiana]
Variants: the krs gene is deleted from the wild-type strain by homogeneous recombination of its 5' and 3' coding/flanking fragments (w1500 bp each) separated by bar marker and rescued in DELTAkrs by ectopic integration of a cassette comprising its full-length coding sequence with flank regions and sur marker [Beauveria bassiana]
Subunits: x * 66980, sequence calculation [Beauveria bassiana]
pI: 5.6 (sequence calculation) [Beauveria bassiana]
Cloning: gene krs or BBA_03037, DNA and amino acid sequence determination and analysis, sequence comparisons and phylogenetic analysis [Beauveria bassiana]
Names used: BBA_03037 [Beauveria bassiana]; KRS [Beauveria bassiana]; Lysyl-tRNA synthetase [Beauveria bassiana]

McMillan, H.J.; Humphreys, P.; Smith, A.; Schwartzentruber, J.; Chakraborty, P.; Bulman, D.E.; Beaulieu, C.L.; Beaulieu, C.L.; Majewski, J.; Boycott, K.M.; Geraghty, M.T. Congenital visual impairment and progressive microcephaly due to lysyl-transfer ribonucleic acid (RNA) synthetase (KARS) mutations the expanding phenotype of aminoacyl-transfer RNA synthetase mutations in human disease (2015), J. Child Neurol., 30, 1037-1043 .
Organisms: Homo sapiens
Protein: KARS1 (Q15046)
Function: malfunction (congenital visual impairment and progressive microcephaly due to lysyl-transfer RNA synthetase (KARS) mutations, expanding phenotype with severe infantile visual loss, progressive microcephaly, developmental delay, seizures, and abnormal subcortical white matter, overview); physiological function (enzyme lysyl-transfer RNA synthetase is a bifunctional aminoacyl-transfer RNA synthetase catalyzing transfer RNA aminoacylation in both, cytoplasm and mitochondria)
Localisation: cytoplasm; mitochondrion
Variants: E525K (naturally occuring mutation within a highly conserved region of the catalytic domain, the mutation is involved in neurological disorders in infants); R438W (naturally occuring mutation within a highly conserved region of the catalytic domain, the mutation is involved in neurological disorders in infants)
Cloning: gene KARS, DNA and amino acid sequence determination and analysis, genotyping
Names used: KARS; LysRS; Lysyl-transfer RNA synthetase

Lee, M.S.; Kwon, H.; Nguyen, L.T.; Lee, E.Y.; Lee, C.Y.; Choi, S.H.; Kim, M.H. Shiga toxins trigger the secretion of lysyl-tRNA synthetase to enhance proinflammatory responses (2016), J. Microbiol. Biotechnol., 26, 432-439 .
Organisms: Homo sapiens, Streptococcus pneumoniae, Streptococcus pneumoniae D39 / NCTC 7466
Protein: lysS (Q04LI2) [Streptococcus pneumoniae, Streptococcus pneumoniae D39 / NCTC 7466]
Natural substrates and products: ATP + L-lysine + tRNALys -> AMP + diphosphate + L-lysyl-tRNALys [Homo sapiens, Streptococcus pneumoniae, Streptococcus pneumoniae D39 / NCTC 7466]; pneumococcal LysRS mischarges both tRNALys isoacceptors with multiple amino acids requiring a posttransfer editing mechanism [Streptococcus pneumoniae, Streptococcus pneumoniae D39 / NCTC 7466]
Substrates and products: analysis of the aminoacylation profiles of class II lysyl-tRNA synthetase (LysRS) [Streptococcus pneumoniae, Streptococcus pneumoniae D39 / NCTC 7466]
Cofactors: ATP [Homo sapiens, Streptococcus pneumoniae]
Metals and ions: Mg2+ (required) [Homo sapiens, Streptococcus pneumoniae]
Function: evolution (the enzyme belongs to the class II amino acyl-tRNA synthetases (aaRS)) [Streptococcus pneumoniae]; metabolism (Shiga toxins trigger the dissociation and secretion of KRS from the multi-aminoacyl-tRNA synthetase complex (MSC) in toxin-sensitive human macrophage-like D-THP-1 cells to enhance proinflammatory responses) [Homo sapiens]; physiological function (aminoacyl-tRNA synthetases provide the first step in protein synthesis quality control by discriminating cognate from noncognate amino acid and tRNA substrates. While substrate specificity is enhanced in many instances by cis- and transediting pathways, it has been revealed that in organisms such as Streptococcus pneumoniae some aminoacyl tRNA synthetases display significant tRNA mischarging activity. Pneumococcal LysRS misaminoacylates tRNALys with Ala and to a lesser extent Thr and Ser, with mischarging efficiency modulated by the presence of an unusual U4:G69 wobble pair in the acceptor stems of both pneumococcal tRNALys isoacceptors. Addition of the trans-editing factor MurM, which also functions in peptidoglycan synthesis, reduces Ala-tRNALys production by LysRS, providing evidence for cross talk between the protein synthesis and cell wall biogenesis pathways. Mischarging of tRNALys by AlaRS is also observed, and this provides additional potential MurM substrates. Adaptive misaminoacylation may contribute significantly to the viability of this pathogen during amino acid starvation. In the absence of efficient pre- and/or posttransfer editing mechanisms, the distorted region in the acceptor stem of tRNALys is able to reduce the overall mischarging capacity of pneumococcal LysRS, with an accompanying loss in cognate charging) [Streptococcus pneumoniae]; physiological function (Shiga toxins (Stxs) produced by Shiga toxin-producing Escherichia coli (STEC) strains are major virulence factors that cause fatal systemic complications, such as hemolytic uremic syndrome and disruption of the central nervous system. Enzymatically active Stxs trigger the dissociation of lysyl-tRNA synthetase (KRS) from the multi-aminoacyl-tRNA synthetase complex (MSC) in human macrophage-like differentiated THP-1 cells and its subsequent secretion. The secreted KRS acts to increase the production of proinflammatory cytokines and chemokines. Thus, KRS may be one of the key factors that mediate transduction of inflammatory signals in the STEC-infected host) [Homo sapiens]
Localisation: cytosol [Homo sapiens]; extracellular (dissociation of lysyl-tRNA synthetase (KRS) from the multi-aminoacyl-tRNA synthetase complex in human macrophage-like differentiated THP-1 cells and its subsequent secretion, can be triggered by Shiga toxins) [Homo sapiens]
Source tissue: macrophage [Homo sapiens]; THP-1 cell [Homo sapiens]
Variants: introduction of a Watson-Crick base pair (G69A) into each pneumococcal tRNALys isoacceptor results in an approximately 3fold increase in lysylation activity by LysRS compared to wild-type tRNAs. The overall mischarging profile of pneumococcal LysRS remains the same with both the wild-type and the G69A tRNALys transcripts, but the yield of Ala-tRNALys produced is increased by approximately 2fold for the TTT G69A transcript and 3fold for the CTT G69A transcript in comparison to the equivalent wild-type species [Streptococcus pneumoniae]
Cloning: gene KARS, recombinant expression of Strep-tagged enzyme in 293-F cells [Homo sapiens]
Purification: recombinant Strep-tagged enzyme from 293-F cells by affinity chromatography [Homo sapiens]
Names used: class II lysyl-tRNA synthetase [Streptococcus pneumoniae]; KRS [Homo sapiens]; LysRS [Streptococcus pneumoniae]; lysS [Streptococcus pneumoniae]; Lysyl-tRNA synthetase [Homo sapiens, Streptococcus pneumoniae]